Disease: 46,XY gonadal dysgenesis
KEGG disease H00607
Category: Reproductive system disease

Gonadal dysgenesis (GD) is a disorder of sex development. Formerly, 46,XY GD was also known as 46,XY sex reversal (SRXY). In 46,XY GD, the gonadal histology can range from fibrous streak gonads to partial GD with presence of testicular tissue. The phenotype of patients with 46,XY GD can vary from normal female to genital ambiguity to an undervirilized male. Mutations involving the testis-determining gene SRY, and other genes involved in sex determination, such as the genes WT1, DHH, NR5A1, SOX9, FOG2/ZFPM2 and MAP3K1 have been identified.

[Genes]
(SRXY1) SRY (sex determining region Y)
(SRXY2) NR0B1 (nuclear receptor subfamily 0 group B member 1)
(SRXY3) NR5A1 (nuclear receptor subfamily 5 group A member 1)
(SRXY5) CBX2 (chromobox 2)
(SRXY6) MAP3K1 (mitogen-activated protein kinase kinase kinase 1)
(SRXY7) DHH (desert hedgehog signaling molecule)
(SRXY8) AKR1C2 (aldo-keto reductase family 1 member C2)
(SRXY8) AKR1C4 (aldo-keto reductase family 1 member C4)
(SRXY9) ZFPM2 (zinc finger protein, FOG family member 2)
(SRXY10) SOX9 (SRY-box transcription factor 9)
(SRXY11) DHX37 (DEAH-box helicase 37)
(FS/DDS) WT1 (WT1 transcription factor)

[Pathways]
Cortisol synthesis and secretion (hsa04927)
Steroid hormone biosynthesis (hsa00140)

[Networks]
Steroid hormone biosynthesis (nt06019)

[Subgroups]
Campomelic dysplasia
Frasier syndrome (FS)
Denys-Drash syndrome (DDS)

[Classification]
Human diseases in ICD-11 classification > 20 Developmental anomalies > Multiple developmental anomalies or syndromes > LD2A  Malformative disorders of sex development
Pathway-based classification of diseases > Lipid/glycolipid metabolism > nt06019  Steroid hormone biosynthesis

[Cross-references]
ICD-11: LD2A.1
MeSH: D006061
OMIM: 400044 300018 612965 613080 613762 233420 607080 614279 616067 616425 273250 136680 194080

[References]
Hughes IA. Disorders of sex development: a new definition and classification. Best Pract Res Clin Endocrinol Metab 22:119-34 (2008) doi:10.1016/j.beem.2007.11.001
Bastian C et al. Genetic mutations and somatic anomalies in association with 46,XY gonadal dysgenesis. Fertil Steril 103:1297-304 (2015) doi:10.1016/j.fertnstert.2015.01.043
Buonocore F et al. Next-Generation Sequencing Reveals Novel Genetic Variants (SRY, DMRT1, NR5A1, DHH, DHX37) in Adults With 46,XY DSD. J Endocr Soc 3:2341-2360 (2019) PMID:31745530 [SRXY1_2_7_11]
Smyk M et al. Male-to-female sex reversal associated with an approximately 250 kb deletion upstream of NR0B1 (DAX1). Hum Genet 122:63-70 (2007) PMID:17503084 [SRXY2]
Harrison SM et al. Screening and familial characterization of copy-number variations in NR5A1 in 46,XY disorders of sex development and premature ovarian failure. Am J Med Genet A 161A:2487-94 (2013) PMID:23918653 [SRXY3]
Biason-Lauber A et al. Ovaries and female phenotype in a girl with 46,XY karyotype and mutations in the CBX2 gene. Am J Hum Genet 84:658-63 (2009) PMID:19361780 [SRXY5]
Pearlman A et al. Mutations in MAP3K1 cause 46,XY disorders of sex development and implicate a common signal transduction pathway in human testis determination. Am J Hum Genet 87:898-904 (2010) PMID:21129722 [SRXY6]
Fluck CE et al. Why boys will be boys: two pathways of fetal testicular androgen biosynthesis are needed for male sexual differentiation. Am J Hum Genet 89:201-18 (2011) PMID:21802064 [SRXY8]
Bashamboo A et al. Mutations in the FOG2/ZFPM2 gene are associated with anomalies of human testis determination. Hum Mol Genet 23:3657-65 (2014) PMID:24549039 [SRXY9]
Benko S et al. Disruption of a long distance regulatory region upstream of SOX9 in isolated disorders of sex development. J Med Genet 48:825-30 (2011) PMID:22051515 [SRXY10]
Barbaux S et al. Donor splice-site mutations in WT1 are responsible for Frasier syndrome. Nat Genet 17:467-70 (1997) PMID:9398852 [FS]
Antonius T et al. Denys-Drash syndrome and congenital diaphragmatic hernia: another case with the 1097GA(Arg366His) mutation. Am J Med Genet A 146A:496-9 (2008) PMID:18203154 [DDS]
